gpc4 (ZFIN:ZDB-GENE-011119-1)
Organism: Danio rerio
Type: Gene Ontology causal activity model

Annotated activities:
- gpc4 acts causally upstream of or within notochord development [PMID 9007234]
- gpc4 acts causally upstream of or within cartilage morphogenesis [PMID 26459057]
- gpc4 acts causally upstream of or within convergent extension [PMID 18195109]
- gpc4 acts causally upstream of or within extracellular matrix organization [PMID 21506131]
- gpc4 acts causally upstream of or within regulation of cell migration [PMID 17322405]
- gpc4 acts causally upstream of or within cartilage development [PMID 21294126]
- gpc4 acts causally upstream of or within cell migration involved in gastrulation [PMID 17322405]
- gpc4 acts causally upstream of or within dorsal convergence [PMID 9007234]
- gpc4 acts causally upstream of or within gastrulation with mouth forming second [PMID 15928205]
- gpc4 acts causally upstream of or within ossification [PMID 27908786]
- gpc4 acts causally upstream of or within convergent extension involved in axis elongation [PMID 14660439]
- gpc4 acts causally upstream of or within muscle cell migration [PMID 17849437]
- gpc4 acts causally upstream of or within convergent extension involved in gastrulation [PMID 18423448]
- gpc4 acts causally upstream of or within unidimensional cell growth [PMID 15928205]
- gpc4 acts causally upstream of or within post-anal tail morphogenesis [PMID 21610036]
- gpc4 acts causally upstream of or within endochondral ossification [PMID 27908786]
- gpc4 acts causally upstream of or within proteoglycan biosynthetic process [PMID 21294126]
- gpc4 acts causally upstream of or within establishment of cell polarity involved in gastrulation cell migration [PMID 11702784]
- gpc4 acts causally upstream of or within striated muscle cell development [PMID 17849437]
- gpc4 acts causally upstream of or within intracellular protein localization [PMID 17322405]
- gpc4 acts causally upstream of or within muscle cell development [PMID 27640326]
- gpc4 has protein binding [PMID 17322405]